Pathway figure: F igure  6.—
Paper: Fission Yeast Hsk1 (Cdc7) Kinase Is Required After Replication Initiation for Induced Mutagenesis and Proper Response to DNA Alkylation Damage. William P. Dolan, et al. Genetics. 2010 May;185(1):39-53. PMC2870973, F6

Caption: Model for Hsk1 interaction with TLS pathway. The sliding clamp proteins PCNA (green) and 9-1-1 (pink) mediate the choice between repair mechanisms. Homologous recombination is inhibited by the Srs2 helicase and PCNA sumoylation. Polyubiquitination of PCNA by Rhp6/18 and then Mms2/Ubc13/Rad8 drives error free bypass repair. Error prone translesion synthesis by minor polymerases occurs in response to PCNA monoubiquitination. Hsk1 and Dfp1 appear to operate in this pathway independent of Swi1/3 and Rhp6/18. Modified from ; ; .
